RHEA:64660: long-chain fatty acid adenylase/transferase FadD26

Enzyme classification: EC 6.2.1.59, long-chain fatty acid adenylase/transferase FadD26
Equation: holo-[(phenol)carboxyphthiodiolenone synthase] + a long-chain fatty acid + ATP = a long-chain fatty acyl-[(phenol)carboxyphthiodiolenone synthase] + AMP + diphosphate
Left side:
- holo-[(phenol)carboxyphthiodiolenone synthase]: GENERIC:14271; reactive part O-(pantetheine-4'-phosphoryl)-L-serine residue (CHEBI:64479)
- a long-chain fatty acid [long-chain fatty acid anion]: CHEBI:57560; formula CO2R, charge -1; SMILES *C(=O)[O-]
- ATP [ATP(4−)]: CHEBI:30616; formula C10H12N5O13P3, charge -4; SMILES Nc1ncnc2c1ncn2[C@@H]1O[C@H](COP(=O)([O-])OP(=O)([O-])OP(=O)([O-])[O-])[C@@H](O)[C@H]1O
Right side:
- a long-chain fatty acyl-[(phenol)carboxyphthiodiolenone synthase]: GENERIC:16648; reactive part O-(S-[long-chain fatty acyl]pantetheine-4'-phosphoryl)serine residue (CHEBI:133243)
- AMP [adenosine 5'-monophosphate(2−)]: CHEBI:456215; formula C10H12N5O7P, charge -2; SMILES Nc1ncnc2c1ncn2[C@@H]1O[C@H](COP(=O)([O-])[O-])[C@@H](O)[C@H]1O
- diphosphate [diphosphate(3−)]: CHEBI:33019; formula HO7P2, charge -3; SMILES O=P([O-])([O-])OP(=O)([O-])O
Reaction SMILES (left to right): *N[C@@H](COP(=O)([O-])OCC(C)(C)[C@@H](O)C(=O)NCCC(=O)NCCS)C(*)=O.*C(=O)[O-].NC1=NC=NC2=C1N=CN2[C@@H]1O[C@H](COP(=O)([O-])OP(=O)([O-])OP(=O)([O-])[O-])[C@@H](O)[C@H]1O>>*N[C@@H](COP(=O)([O-])OCC(C)(C)[C@@H](O)C(=O)NCCC(=O)NCCSC(*)=O)C(*)=O.NC1=NC=NC2=C1N=CN2[C@@H]1O[C@H](COP(=O)([O-])[O-])[C@@H](O)[C@H]1O.O=P([O-])([O-])OP(=O)([O-])O
Status: approved, chemically balanced.
Cross-references: MetaCyc RXN-18533
Comment: Multi-step reaction: RHEA:52336 + RHEA:64664
General form of 2 reaction(s):
- eicosanoate + holo-[(phenol)carboxyphthiodiolenone synthase] + ATP = icosanoyl-[(phenol)carboxyphthiodiolenone synthase] + AMP + diphosphate (RHEA:59156)
- holo-[(phenol)carboxyphthiodiolenone synthase] + docosanoate + ATP = docosanoyl-[(phenol)carboxyphthiodiolenone synthase] + AMP + diphosphate (RHEA:59160)

Enzymes curated in Swiss-Prot (4 proteins, 4 organisms):
- Mycobacterium marinum (strain ATCC BAA-535 / M): fadD26, Long-chain-fatty-acid--AMP ligase FadD26 (B2HIN2; experimental; PMID:25561717)
- Mycobacterium tuberculosis (strain ATCC 25618 / H37Rv): fadD26, Long-chain-fatty-acid--AMP ligase FadD26 (P9WQ43; experimental; PMID:15042094, PMID:15749014, PMID:20553505)
- Mycobacterium bovis (strain ATCC BAA-935 / AF2122/97): fadD26, Long-chain-fatty-acid--AMP ligase FadD26 (Q7TXM1; by similarity)
- Mycobacterium tuberculosis (strain CDC 1551 / Oshkosh): fadD26, Long-chain-fatty-acid--AMP ligase FadD26 (P9WQ42; by similarity)

Literature: PMID:25561717, PMID:20553505, PMID:9201977
